MNXR194963: reaction in the MetaNetX namespace

Reaction: GDP-fucose + Gal-beta1-3-GalNAc-alpha-O-p-nitrophenol = GDP + Fuc-alpha1-2-Gal-beta1-3-GalNAc-alpha-O-p-nitrophenol
Not balanced or not checked.
Compounds:
- GDP-fucose (MNXM1099749; sabiorkM:30241)
- Gal-beta1-3-GalNAc-alpha-O-p-nitrophenol (MNXM1137314; sabiorkM:31667)
- GDP (MNXM1103285; chebi:58189), C10H12N5O11P2, charge -3, SMILES NC1=NC2=C(N=CN2[C@@H]2O[C@H](COP(=O)([O-])OP(=O)([O-])[O-])[C@@H](O)[C@H]2O)C(=O)N1
- Fuc-alpha1-2-Gal-beta1-3-GalNAc-alpha-O-p-nitrophenol (MNXM1137313; sabiorkM:31666)
EC numbers: 2.4.1

The same reaction in each source database:
- SABIO-RK 15531: GDP-fucose + Gal-beta1-3-GalNAc-alpha-O-p-nitrophenol = GDP + Fuc-alpha1-2-Gal-beta1-3-GalNAc-alpha-O-p-nitrophenol
